SynGO synapse annotation of Kcnt1
Organism: Mus musculus
Type: Gene Ontology causal activity model
Rationale: Figure 2: in biochemical fractions prepared from mice forebrain, Slack (KCTN1) was enriched in PSD fractions. Staining was abolished in Slack knockout mice. Figure 2, 3: Infant Slack-/- show reduced NMDAR-mediated transmission and lack mGluR LTD. Figure 4: Slack-/- deficiency impairs dephosphorylation of GluA1 S845 after LTD induction. Figure 5: NMDAR-dependent LTD but not LTP is impaired in adult Slack-/-. Based on the known transmembrane topology of this protein, "integral component of ... membrane" term was selected.. Experimental description: M&M: "Subcellular fractionation was performed as described earlier [35]. Seven whole forebrains were pooled from P9 and 4-8 hippocampi from adult Slack+/+ or Slack-/- mice. " antibody: anti-Slack, NeuroMab, 75-051, mouse IgG1

Annotated activities:
1. activity of Kcnt1 [cell fractionation, immunodetection assay, knockout, patch-clamp recording, qualitative western immunoblotting: PMID 34664085]
   occurs in: postsynaptic density membrane (part of forebrain) [PMID 34664085]

Gene products: Kcnt1